Pathway: thiamine diphosphate biosynthesis
Organism: Dichelobacter nodosus (strain VCS1703A)

Class: Cofactor biosynthesis

Sub-pathway: 4-methyl-5-(2-phosphoethyl)-thiazole from 5-(2-hydroxyethyl)-4-methylthiazole
Step 1 of 1: Hydroxyethylthiazole kinase, gene thiM (DNO_0932), UniProt A5EY60, EC 2.7.1.50
  5-(2-hydroxyethyl)-4-methylthiazole + ATP = 4-methyl-5-(2-phosphooxyethyl)-thiazole + ADP + H(+) [RHEA:24212]
  Cofactors: Mg(2+)
  Evidence for the pathway: by sequence model
